Category: S10: Carboxypeptidase Y
Organism: Homo sapiens
Source: scConnect, family

Members (3):
CPVL, CTSA, SCPEP1